LGK974
Homo sapiens, Comparative Toxicogenomics Database, MeSH C586458

LGK974 results in decreased expression of mRNA:
- ACTA2, COL1A1, TGFB1, WNT1, WNT10A, WNT10B, WNT3A (PMID 39647516)

LGK974 results in decreased expression of protein:
- ACTA2, COL1A1, FN1 (PMID 39647516)

Interactions in context:
- LGK974 inhibits the reaction [Paraquat results in increased expression of BAK1 protein] (PMID 30205152)
- LGK974 inhibits the reaction [Paraquat results in increased cleavage of CASP3 protein] (PMID 30205152)
- LGK974 inhibits the reaction [Paraquat results in decreased expression of CCND1 protein] (PMID 30205152)
- LGK974 inhibits the reaction [Paraquat affects the localization of CTNNB1 protein] (PMID 30205152)
- LGK974 inhibits the reaction [Paraquat results in increased expression of and results in decreased phosphorylation of CTNNB1 protein] (PMID 30205152)
- LGK974 inhibits the reaction [Paraquat results in increased transport of DIABLO protein] (PMID 30205152)
- LGK974 inhibits the reaction [Paraquat results in increased transport of HTRA2 protein] (PMID 30205152)
- LGK974 inhibits the reaction [Paraquat results in increased cleavage of PARP1 protein] (PMID 30205152)

Effects on cell and tissue processes:
- LGK974 inhibits the reaction [Paraquat results in increased cell death], in Neurons, Cell Line, Tumor (PMID 30205152)
- LGK974 inhibits the reaction [Paraquat results in increased release of cytochrome c from mitochondria], in Neurons, Cell Line, Tumor (PMID 30205152)
